A KEGG ortholog group

Pathways
- Antifolate resistance (map01523)
- Vitamin digestion and absorption (map04977)
- Folate transport and metabolism (map04981)
- Prostate cancer (map05215)

Diseases
- Primary immunodeficiency disease (H01725)
- Folate-responsive megaloblastic anemia (H02699)

Functional classification
- KEGG Orthology (KO) > Brite Hierarchies > Protein families: signaling and cellular processes > Transporters
- Transporters > Solute carrier family (SLC) > SLC19: Folate/thiamine transporter

The ortholog described above: solute carrier family 19 (folate transporter), member 1
KEGG ortholog K14609
Symbol: SLC19A1, RFC1

Genes in model organisms
- Homo sapiens (human): SLC19A1
- Mus musculus (house mouse): Slc19a1
- Rattus norvegicus (rat): Slc19a1
- Danio rerio (zebrafish): slc19a1

Cross-references
- GO: 0008517
- TC: 2.A.48.1

References
- Prasad PD et al. Molecular cloning of the human placental folate transporter. Biochem Biophys Res Commun 206:681-7 (1995) PMID:7826387
